CMP-N-acetylneuraminate (cpd00112) in ModelSEED biochemistry

formula C20H29N4O16P, charge -2, mass 612.0; SMILES CC(=O)N[C@H]1[C@H]([C@H](O)[C@H](O)CO)O[C@](OP(=O)([O-])OC[C@H]2O[C@@H](n3ccc(N)nc3=O)[C@H](O)[C@@H]2O)(C(=O)[O-])C[C@@H]1O; InChIKey TXCIAUNLDRJGJZ-BILDWYJOSA-L

Synonyms: CMP-N-acetyl-beta-neuraminate; CMP-N-acetyl-beta-neuraminate dianion; CMP-N-acetylneuraminic acid; CMP-Neu5Ac; CMP-sialate; CMP-sialic acid; cytidine 5'-(5-acetamido-3,5-dideoxy-D-glycero-beta-D-galacto-non-2-ulopyranosylonate monophosphate); cytidine monophosphate N-acetyl-beta-neuraminate

KEGG C00128, G10616; MetaCyc CMP-N-ACETYL-NEURAMINATE; ChEBI 57812; BiGG cmpacna

Formed in:
- CTP + Neu5Ac => PPi + CMP-N-acetylneuraminate (rxn00827, EC 2.7.7.43)
- CMP + H+ + alpha-N-Acetylneuraminyl-2,6-beta-D-galactosyl-1,4-N-acetyl-beta-D- glucosamine => CMP-N-acetylneuraminate + N-Acetyllactosamine (rxn03124, EC 2.4.99.1)
- CTP + N-Acetyl-alpha-neuraminate => PPi + CMP-N-acetylneuraminate (rxn15145, EC 2.7.7.43)
- CTP + N-Acetyl-beta-neuraminate => PPi + CMP-N-acetylneuraminate (rxn15146, EC 2.7.7.43)
- CMP [outside] + CMP-N-acetylneuraminate [inside] <=> CMP [inside] + CMP-N-acetylneuraminate [outside] (rxn56380)
- CMP + H+ => CMP-N-acetylneuraminate (rxn57436)
Consumed in:
- CMP-N-acetylneuraminate <=> Glycoprotein (rxn00828)
- CMP-N-acetylneuraminate + LacCer <=> CMP + H+ + Neu5Ac-alpha2->6Gal-beta1->4Glc-beta1->1'Cer (rxn02493, EC 2.4.99.11)
- CMP-N-acetylneuraminate + beta-D-Galactosyl-1,4-N-acetyl-D-glucosaminyl-glycoprotein <=> CMP + H+ + alpha-N-Acetylneuraminyl-2,3-beta-D-galactosyl-1,4-N-acetyl-D- glucosaminyl-glycoprotein (rxn03151, EC 2.4.99.6)
- CMP-N-acetylneuraminate + alpha-N-Acetylneuraminyl-2,3-beta-D-galactosyl-1,3-N-acetyl-D- galactosaminyl-R <=> CMP + H+ + alpha-N-Acetylneuraminyl-2,3-beta-D-galactose-1,3-(alpha-N- acetylneuraminyl-2,6)-N-acetyl-D-galactosaminyl-R (rxn03170, EC 2.4.99.7)
- CMP-N-acetylneuraminate + D-Galactosyl-1,4-N-acetyl-beta-D-glucosaminyl-1,3-beta-D-galactosyl- 1,4-beta-D-glucosylceramide <=> CMP + H+ + Neu5Ac-alpha2->3Gal-beta1->4GlcNAc-beta1->3Gal-beta1->4Glc-beta1- >1'Cer (rxn03180, EC 2.4.99.10)
- CMP-N-acetylneuraminate + GD1a <=> CMP + H+ + GT1a (rxn03184, EC 2.4.99.-, 2.4.99.8)
- CMP-N-acetylneuraminate + GD1a <=> CMP + H+ + GT1b (rxn03185, EC 2.4.99.8)
- CMP-N-acetylneuraminate + GT1a <=> CMP + H+ + GQ1 (rxn03463, EC 2.4.99.8)
- CMP-N-acetylneuraminate + GT1b <=> CMP + H+ + GQ1 (rxn03464, EC 2.4.99.-)
- CMP-N-acetylneuraminate + GD1b <=> CMP + H+ + GT1b (rxn03466, EC 2.4.99.2, 2.4.99.4)
- CMP-N-acetylneuraminate + beta-D-Galactosyl-1,4-N-acetyl-D-glucosaminyl-glycoprotein <=> CMP + H+ + alpha-N-Acetylneuraminyl-2,6-beta-D-galactosyl-1,4-N-acetyl-D- glucosaminyl-glycoprotein (rxn03862, EC 2.4.99.1)
- O2 + 2 H+ + CMP-N-acetylneuraminate + 2 Ferrocytochrome b5 <=> H2O + CMP-NeuNGc + 2 Ferricytochrome b5 (rxn05930, EC 1.14.18.2)
- CMP-N-acetylneuraminate <=> Colominate (rxn05931)
- CMP-N-acetylneuraminate <=> Glycolipid (rxn05932)
- CMP-N-acetylneuraminate + MGDG <=> CMP + H+ + 1,2-Diacyl-3-[3-(alpha-D-N-acetylneuraminyl)-beta-D-galactosyl]-sn- glycerol (rxn06388, EC 2.4.99.5)
- CMP-N-acetylneuraminate + LacCer <=> CMP + H+ + GM3 (rxn06393, EC 2.4.99.11, 2.4.99.9)
- CMP-N-acetylneuraminate + alpha-N-Acetylneuraminyl-2,3-beta-D-galactosyl-R <=> CMP + H+ + alpha-N-Acetylneuraminyl-2,8-alpha-N-acetylneuraminyl-2,3-beta-D- galactosyl-R (rxn06728, EC 2.4.99.8)
- CMP-N-acetylneuraminate + GM3 <=> CMP + H+ + GD3 (rxn06735, EC 2.4.99.8)
- CMP-N-acetylneuraminate + beta-D-Galactosyl-1,3-N-acetyl-D-galactosaminyl-R <=> CMP + H+ + alpha-N-Acetylneuraminyl-2,3-beta-D-galactosyl-1,3-N-acetyl-alpha-D- galactosaminyl-R (rxn06740, EC 2.4.99.4)
- CMP-N-acetylneuraminate + GA2 <=> CMP + H+ + GM2 (rxn06748, EC 2.4.99.9)
- CMP-N-acetylneuraminate + GM2 <=> CMP + H+ + GD2 (rxn06750, EC 2.4.99.8)
- CMP-N-acetylneuraminate + CPD-19631 <=> CMP + H+ + GM1 (rxn06757, EC 2.4.99.9)
- CMP-N-acetylneuraminate + GM1 <=> CMP + H+ + GD1a (rxn06758, EC 2.4.99.2, 2.4.99.4)
- CMP-N-acetylneuraminate + GM1 <=> CMP + H+ + GD1b (rxn06759, EC 2.4.99.8)
- O2 + H+ + CMP-N-acetylneuraminate + NADH-P-OR-NOP <=> H2O + CMP-NeuNGc + NAD-P-OR-NOP (rxn17082, EC 1.14.18.2)
- O2 + 2 H+ + CMP-N-acetylneuraminate + 2 FERROCYTOCHROME-B5 <=> H2O + CMP-NeuNGc + 2 FERRICYTOCHROME-B5 (rxn17117, EC 1.14.18.2)
- CMP-N-acetylneuraminate + Lactotetraosylceramides <=> CMP + H+ + ACETYLNEURAMINYL-23-BETA-D-GALACTOSYL-ET (rxn17629, EC 2.4.99.10)
- CMP-N-acetylneuraminate + Lactosyl-Ceramides <=> CMP + H+ + Neu5Ac-alpha2->6Gal-beta1->4Glc-beta1->1'Cer (rxn17630, EC 2.4.99.11)
- CMP-N-acetylneuraminate + CPD-7188 <=> CMP + H+ + GD1a (rxn17631, EC 2.4.99.2)
- CMP-N-acetylneuraminate + Glycano-1,3-(N-acetyl-alpha-D-galactosaminyl)-glycoprotein <=> CMP + H+ + glycano-(2,6-alpha-N-acetylneuraminyl)-(N-acetyl-D-galactosaminyl)-glycoprotein (rxn17632, EC 2.4.99.3)
- CMP-N-acetylneuraminate + BETA-D-GALACTOSYL-ETCETERA-GALACTOSAMINY <=> CMP + H+ + alpha-N-Acetylneuraminyl-2,3-beta-D-galactosyl-1,3-N-acetyl-alpha-D- galactosaminyl-R (rxn17633, EC 2.4.99.4)
- CMP-N-acetylneuraminate + D-Galactosyl-12-diacyl-glycerols <=> CMP + H+ + 12-DIACYL-3-3-ETCETERA-GLYCEROL (rxn17634, EC 2.4.99.5)
- CMP-N-acetylneuraminate + B-D-Gal-14-B-D-NAcGln-Glglycopeptides <=> CMP + alpha-N-Acetylneuraminyl-2,3-beta-D-galactosyl-1,4-N-acetyl-D- glucosaminyl-glycoprotein (rxn17635, EC 2.4.99.6)
- CMP-N-acetylneuraminate + alpha-N-acetylneuraminyl-(2->3)-beta-D-galactosyl-(1->3)-N-acetyl-D-galactosaminyl-R <=> CMP + H+ + alpha-N-acetylneuraminyl-(2->3)-beta-D-galactose-(1->3)-(alpha-N-acetylneuraminyl-(2->6))-N-acetyl-D-galactosaminyl-R (rxn17636, EC 2.4.99.7)
- CMP-N-acetylneuraminate + Lactosyl-Ceramides <=> CMP + H+ + GM3 (rxn17637, EC 2.4.99.9)
- NADPH + O2 + H+ + CMP-N-acetylneuraminate => H2O + NADP + CMP-NeuNGc (rxn35619, EC 1.14.18.2)
- NADH + O2 + H+ + CMP-N-acetylneuraminate => H2O + NAD + CMP-NeuNGc (rxn35620, EC 1.14.18.2)
- CMP-N-acetylneuraminate + D-Galactosyl-1,4-N-acetyl-beta-D-glucosaminyl-1,3-beta-D-galactosyl- 1,4-beta-D-glucosylceramide <=> CMP + H+ + ACETYLNEURAMINYL-23-BETA-D-GALACTOSYL-ET (rxn37931, EC 2.4.99.10)
- CMP-N-acetylneuraminate + PA5 <=> CMP + PA6 (rxn39518)
- CMP-N-acetylneuraminate + PA4 <=> CMP + PA6 (rxn39519)
- CMP-N-acetylneuraminate + Tn antigen <=> CMP + Sialyl-Tn antigen (rxn39524)
- CMP-N-acetylneuraminate + D-Galactosyl-3-(N-acetyl-beta-D-galactosaminyl)-L-serine <=> CMP + (Gal)1(GalNAc)1(Neu5Ac)1(Ser/Thr)1 (rxn39526)
- CMP-N-acetylneuraminate + (Gal)1(GalNAc)1(Neu5Ac)1(Ser/Thr)1 <=> CMP + (Gal)1(GalNAc)1(Neu5Ac)2(Ser/Thr)1 (rxn39527)
- CMP-N-acetylneuraminate + GD1a <=> CMP + GT1aalpha (rxn39547)
- CMP-N-acetylneuraminate + GD3 <=> CMP + GT3 (rxn39548)
- CMP-N-acetylneuraminate + GT1b <=> CMP + GQ1b (rxn39549)
- CMP-N-acetylneuraminate + GT1b <=> CMP + GQ1balpha (rxn39550)
- CMP-N-acetylneuraminate + GT1c <=> CMP + GQ1c (rxn39553)
- CMP-N-acetylneuraminate + GQ1c <=> CMP + GP1c (rxn39554)
- CMP-N-acetylneuraminate + CPD-19631 <=> CMP + GM1b (rxn39555)
- CMP-N-acetylneuraminate + GM1b <=> CMP + GD1c (rxn39556)
- CMP-N-acetylneuraminate + GM1b <=> CMP + GD1a (rxn39557)
- CMP-N-acetylneuraminate + Galactosylgloboside <=> CMP + Monosialylgalactosylgloboside (rxn39564)
- 2 CMP-N-acetylneuraminate + (Gal)2(GlcNAc)4(LFuc)1(Man)3(Asn)1 <=> 2 CMP + DS 3 (rxn39580)
- CMP-N-acetylneuraminate + GT1a <=> CMP + GQ1b (rxn39583)
- CMP-N-acetylneuraminate + Lc4Cer <=> CMP + Sialyl-3-paragloboside (rxn39590)
- CMP-N-acetylneuraminate + Sialyl-3-paragloboside <=> CMP + 3',8'-LD1 (rxn39592)
- CMP-N-acetylneuraminate + nLc6Cer <=> CMP + VI3NeuAc-nLc6Cer (rxn39594)
- CMP-N-acetylneuraminate + Lc4Cer <=> CMP + 3'-isoLM1 (rxn39623)
- CMP-N-acetylneuraminate + N-Acetyllactosamine <=> CMP + (Gal)1(GlcNAc)1(Neu5Ac)1 (rxn39641)
- CMP-N-acetylneuraminate + Lc4Cer <=> CMP + Sialyl-6-paragloboside (rxn39655)
- CMP-N-acetylneuraminate + nLc6Cer <=> CMP + VI6NeuAc-nLc6Cer (rxn39656)
- CMP-N-acetylneuraminate + V3Fuc-nLc6Cer <=> CMP + (Gal)3(Glc)1(GlcNAc)2(LFuc)1(Neu5Ac)1(Cer)1 (rxn39663)
- CMP-N-acetylneuraminate + (Gal)2(GalNAc)3(Neu5Gc)1(Ser/Thr)1 <=> CMP + (Gal)2(GalNAc)3(Neu5Ac)1(Neu5Gc)1(Ser/Thr)1 (rxn39677)
- CMP-N-acetylneuraminate + (Gal)2(GalNAc)3(Neu5Ac)1(Neu5Gc)1(Ser/Thr)1 <=> CMP + (Gal)2(GalNAc)3(Neu5Ac)2(Neu5Gc)1(Ser/Thr)1 (rxn39678)
- CMP-N-acetylneuraminate + (Gal)1(GlcNAc)1(LFuc)1(Ser/Thr)1 <=> CMP + (Gal)1(GlcNAc)1(LFuc)1(Neu5Ac)1(Ser/Thr)1 (rxn39938)
- CMP-N-acetylneuraminate + (Gal)1(GlcNAc)1(LFuc)1(Ser/Thr)1 <=> CMP + (Gal)1(GlcNAc)1(LFuc)1(Neu5Ac)1(Ser/Thr)1 (rxn39939)
- CMP-N-acetylneuraminate + Beta-D-Galactosides <=> CMP + H+ + alpha-N-Acetylneuraminyl-2,6-beta-D-galactosyl-1,4-N-acetyl-beta-D- glucosamine (rxn40546, EC 2.4.99.1)
- CMP-N-acetylneuraminate + Lc4Cer <=> CMP + H+ + sLc4Cer (rxn40733, EC 2.4.99.9)
- CMP-N-acetylneuraminate + Neolactohexaosylceramides <=> CMP + H+ + Sialyl-23-neolactohexaosylceramides (rxn41967, EC 2.4.99.6)
- CMP-N-acetylneuraminate + Galactosylated-N-Glycan <=> CMP + H+ + 13-Sial-Gal-N-glycans (rxn42180)
- CMP-N-acetylneuraminate + CPD-1100 <=> CMP + H+ + Ganglioside-GD2 (rxn42672)
- CMP-N-acetylneuraminate + CPD-19631 <=> CMP + H+ + CPD-7188 (rxn43446)
- CMP-N-acetylneuraminate + 1,3-beta-D-Galactosyl-N-acetyl-D-glucosaminyl-R <=> CMP + H+ + aNeuAc-23-bGal-13-bGlcNAC-R (rxn43455)
- CMP-N-acetylneuraminate + Ganglioside-GQ1c <=> CMP + H+ + Ganglioside-GP1c (rxn43528)
- CMP-N-acetylneuraminate + beta-D-Galactosyl-1,4-N-acetyl-D-glucosaminyl-glycoprotein <=> CMP + H+ + an N-acetyl-alpha-neuraminyl-(2->6)-beta-D-galactosyl-(1->4)-N-acetyl-beta-D-glucosaminyl-R (rxn43801)
- CMP-N-acetylneuraminate + GD3 <=> CMP + H+ + NeuAc-alpha2->8NeuAc-alpha2->8NeuAc2->3LacCer (rxn43984)
- CMP-N-acetylneuraminate + 13-Sial-Gal-N-glycans <=> CMP + H+ + 13-and-16-Sial-Gal-N-glycans (rxn44101)
- CMP-N-acetylneuraminate + D-Galactosyl-1,4-N-acetyl-beta-D-glucosaminyl-1,3-beta-D-galactosyl- 1,4-beta-D-glucosylceramide <=> CMP + H+ + Ganglioside-6-LM1 (rxn44253)
- CMP-N-acetylneuraminate + A-GALACTOSYLCERAMIDE <=> CMP + H+ + Ganglioside-GM4 (rxn44606)
- CMP-N-acetylneuraminate + beta-D-Galactosyl-1,3-N-acetyl-D-galactosaminyl-R <=> CMP + H+ + alpha-N-acetylneuraminyl-(2->3)-beta-D-galactosyl-(1->3)-N-acetyl-D-galactosaminyl-R (rxn44774, EC 2.4.99.4)
- CMP-N-acetylneuraminate + sLc4Cer <=> CMP + H+ + 36-isoLD1 (rxn45399)
- CMP-N-acetylneuraminate + CPD-19631 <=> CMP + H+ + Ganglioside-GM1b (rxn45548)
- CMP-N-acetylneuraminate + Core1 <=> CMP + H+ + alpha-N-Acetylneuraminyl-2,3-beta-D-galactosyl-1,3-N-acetyl-alpha-D- galactosaminyl-R (rxn45579)
- CMP-N-acetylneuraminate + beta-D-Galactosyl-1,3-N-acetyl-D-galactosaminyl-R <=> CMP + H+ + beta-D-galactosyl-(1->3)-[(2->6)-N-acetyl-alpha-neuraminyl]-(N-acetyl-D-galactosaminyl)-R (rxn46193, EC 2.4.99.3)
- CMP-N-acetylneuraminate + Ganglioside-GM1b <=> CMP + H+ + Ganglioside-GD1c (rxn46293)
- CMP-N-acetylneuraminate + SSEA3 <=> CMP + H+ + SSEA4 (rxn46852)
- CMP-N-acetylneuraminate + GA2 <=> CMP + H+ + CPD-1100 (rxn47099)
- CMP-N-acetylneuraminate + D-Gal-NAc--Glycoproteins <=> CMP + H+ + Sialyl-Tn-Antigen (rxn47388)
- CMP-N-acetylneuraminate + Neolactooctaosylceramides <=> CMP + H+ + Neu-23-neolactoheptaosylceramides (rxn47692)
- CMP-N-acetylneuraminate + Ganglioside-GT1c <=> CMP + H+ + Ganglioside-GQ1c (rxn47939)
- CMP-N-acetylneuraminate + beta-D-Galactosyl-1,3-N-acetyl-D-galactosaminyl-R <=> CMP + H+ + a beta-D-galactosyl-(1->3)-[N-acetyl-alpha-neuraminyl-(2->6)]-N-acetyl-alpha-D-galactosaminyl derivative (rxn48667)
- CMP-N-acetylneuraminate + a 1,2-diacyl-3-O-(beta-D-galactosyl)-sn-glycerol <=> CMP + H+ + 1,2-Diacyl-3-[3-(alpha-D-N-acetylneuraminyl)-beta-D-galactosyl]-sn- glycerol (rxn48702)
- O2 + 2 H+ + CMP-N-acetylneuraminate + 2 Fe(II)-[cytochrome b5] <=> H2O + CMP-NeuNGc + 2 Fe(III)-[cytochrome b5] (rxn49035)
- CMP-N-acetylneuraminate + a neolactoside nLc4Cer(d18:1(4E)) <=> CMP + H+ + Neu5Ac-alpha2->3Gal-beta1->4GlcNAc-beta1->3Gal-beta1->4Glc-beta1- >1'Cer (rxn49235)
- CMP-N-acetylneuraminate + ganglioside GA2 (d18:1(4E)/18:0) <=> CMP + H+ + ganglioside GM2 (d18:1(4E)/18:0) (rxn51439)
- CMP-N-acetylneuraminate + beta-D-Gal-(1<->1')-Cer <=> CMP + H+ + N-acetyl-alpha-neuraminosyl-(2->3)-beta-D-galactosyl-(1<->1')-ceramide (rxn51440)
- CMP-N-acetylneuraminate + ganglioside GA1 (d18:1(4E)/18:0) <=> CMP + H+ + ganglioside GM1 (d18:1(4E)/18:0) (rxn51441)
- CMP-N-acetylneuraminate + ganglioside GM1b (d18:1(4E)) <=> CMP + H+ + a ganglioside GD1alpha (d18:1(4E)) (rxn51466)
- CMP-N-acetylneuraminate + GD1a <=> CMP + H+ + ganglioside GT1aalpha (d18:1(4E)) (rxn51467)
- CMP-N-acetylneuraminate + GT1b <=> CMP + H+ + ganglioside GQ1b alpha (d18:1(4E)) (rxn51468)
- CMP-N-acetylneuraminate + CPD-19631 <=> CMP + H+ + ganglioside GM1b (d18:1(4E)) (rxn52469)
- CMP-N-acetylneuraminate + ganglioside GM1b (d18:1(4E)) <=> CMP + H+ + ganglioside GD1c (d18:1(4E)) (rxn52471)
- CMP-N-acetylneuraminate + Cerebroside <=> CMP + H+ + GM4 (rxn52473)
- CMP-N-acetylneuraminate + Ganglioside-GQ1c <=> CMP + H+ + ganglioside GP1calpha (d18:1(4E)) (rxn52474)
- CMP-N-acetylneuraminate + ganglioside GD1b <=> CMP + H+ + ganglioside GT1b (rxn52581)
- CMP-N-acetylneuraminate + ganglioside GA1 <=> CMP + H+ + ganglioside GM1b (rxn52582)
- CMP-N-acetylneuraminate + ganglioside GM1 (d18:1(4E)/18:0) <=> CMP + H+ + ganglioside GD1a (18:1(4E)/18:0) (rxn52583)
- CMP-N-acetylneuraminate + ganglioside GM1 <=> CMP + H+ + ganglioside GD1a (rxn52585)
- CMP-N-acetylneuraminate + ganglioside GM3 <=> CMP + H+ + ganglioside GD3 (rxn52591)
- CMP-N-acetylneuraminate + ganglioside GM1b <=> CMP + H+ + a ganglioside GD1alpha (rxn52596)
- CMP-N-acetylneuraminate + ganglioside GD1a <=> CMP + H+ + ganglioside GT1a (rxn52715)
- CMP-N-acetylneuraminate + ganglioside GM1b <=> CMP + H+ + ganglioside GD1c (rxn52716)
- CMP-N-acetylneuraminate + GM4 <=> CMP + H+ + N-acetyl-alpha-neuraminosyl-(2->8)-N-acetyl-alpha-neuraminosyl-(2->3)-beta-D-galactosyl-(1<->1')-N-acylsphing-4-enine (rxn52718)
- CMP-N-acetylneuraminate + N-acetyl-alpha-neuraminosyl-(2->3)-beta-D-galactosyl-(1<->1')-ceramide <=> CMP + H+ + N-acetyl-alpha-neuraminosyl-(2->8)-N-acetyl-alpha-neuraminosyl-(2->3)-beta-D-galactosyl-(1<->1')-ceramide (rxn52719)
- CMP-N-acetylneuraminate + ganglioside GT1b <=> CMP + H+ + ganglioside GQ1b (rxn52720)
- CMP-N-acetylneuraminate + a beta-D-galactoside <=> CMP + H+ + an N-acetyl-alpha-neuraminyl-(2->6)-beta-D-galactosyl derivative (rxn53258)
- CMP-N-acetylneuraminate + beta-Gal-13-beta-GalNac-R <=> CMP + H+ + alpha-N-Acetylneuraminyl-2,3-beta-D-galactosyl-1,3-N-acetyl-D- galactosaminyl-R (rxn53308)
- CMP-N-acetylneuraminate + an alpha-Neu5Ac-(2->3)-beta-D-Gal-(1->3)-D-GlcNAc derivative <=> CMP + H+ + an alpha-Neu5Ac-(2->3)-beta-D-Gal-(1->3)-[alpha-Neu5Ac-(2->6)]-D-GlcNAc-R (rxn53591)
- CMP-N-acetylneuraminate + globoside MSGG <=> CMP + H+ + globoside DSGG (rxn54024)
- CMP-N-acetylneuraminate + O(3)-[beta-D-galactosyl-(1->3)-N-acetyl-alpha-D-galactosaminyl]-L-seryl-[protein] <=> CMP + H+ + 3-O-[N-acetyl-alpha-neuraminyl-(2->3)-beta-D-galactosyl-(1->3)-N-acetyl-alpha-D-galactosaminyl]-L-seryl-[protein] (rxn54047)
- CMP-N-acetylneuraminate + O(3)-[beta-D-galactosyl-(1->3)-N-acetyl-alpha-D-galactosaminyl]-L-threonyl-[protein] <=> CMP + H+ + 3-O-[N-acetyl-alpha-neuraminyl-(2->3)-beta-D-galactosyl-(1->3)-N-acetyl-alpha-D-galactosaminyl]-L-threonyl-[protein] (rxn54048)
- CMP-N-acetylneuraminate + N(4)-{beta-D-Gal-(1->4)-beta-D-GlcNAc-(1->2)-[beta-D-Gal-(1->4)-beta-D-GlcNAc-(1->4)]-alpha-D-Man-(1->3)-[beta-D-Gal-(1->4)-beta-D-GlcNAc-(1->2)-[beta-D-Gal-(1->4)-beta-D-GlcNAc-(1->6)]-alpha-D-Man-(1->6)]-beta-D-Man-(1->4)-beta-D-GlcNAc-(1->4)-beta-D-GlcNAc}-L-asparaginyl-[protein] <=> CMP + H+ + N(4)-{beta-D-Gal-(1->4)-beta-D-GlcNAc-(1->2)-[beta-D-Gal-(1->4)-beta-D-GlcNAc-(1->4)]-alpha-D-Man-(1->3)-[alpha-Neu5Ac-(2->3)-beta-D-Gal-(1->4)-beta-D-GlcNAc-(1->2)-[beta-D-Gal-(1->4)-beta-D-GlcNAc-(1->6)]-alpha-D-Man-(1->6)]-beta-D-Man-(1->4)-beta-D-GlcNAc-(1->4)-beta-D-GlcNAc}-L-asparaginyl-[protein] (rxn54062)
- CMP-N-acetylneuraminate + N(4)-{beta-D-Gal-(1->4)-beta-D-GlcNAc-(1->2)-[beta-D-Gal-(1->4)-beta-D-GlcNAc-(1->4)]-alpha-D-Man-(1->3)-[alpha-Neu5Ac-(2->3)-beta-D-Gal-(1->4)-beta-D-GlcNAc-(1->2)-[beta-D-Gal-(1->4)-beta-D-GlcNAc-(1->6)]-alpha-D-Man-(1->6)]-beta-D-Man-(1->4)-beta-D-GlcNAc-(1->4)-beta-D-GlcNAc}-L-asparaginyl-[protein] <=> CMP + H+ + N(4)-{alpha-Neu5Ac-(2->6)-beta-D-Gal-(1->4)-beta-D-GlcNAc-(1->2)-[beta-D-Gal-(1->4)-beta-D-GlcNAc-(1->4)]-alpha-D-Man-(1->3)-[alpha-Neu5Ac-(2->3)-beta-D-Gal-(1->4)-beta-D-GlcNAc-(1->2)-[beta-D-Gal-(1->4)-beta-D-GlcNAc-(1->6)]-alpha-D-Man-(1->6)]-beta-D-Man-(1->4)-beta-D-GlcNAc-(1->4)-beta-D-GlcNAc}-L-asparaginyl-[protein] (rxn54063)
- CMP-N-acetylneuraminate + ganglioside GA1 <=> CMP + H+ + ganglioside GM1alpha (rxn54332)
- CMP-N-acetylneuraminate + ganglioside GD1b <=> CMP + H+ + ganglioside GT1balpha (rxn54333)
- CMP-N-acetylneuraminate + alpha-N-Acetylneuraminyl-2,3-beta-D-galactosyl-1,3-N-acetyl-D- galactosaminyl-R <=> CMP + H+ + an alpha-Neu5Ac-(2->3)-beta-D-Gal-(1->3)-[alpha-Neu5Ac-(2->6)]-beta-D-GlcNAc-R (rxn55615)
- CMP-N-acetylneuraminate + alpha-Neu5Ac-(2->3)-beta-D-Gal-(1->3)-beta-D-GlcNAc-(1->3)-beta-D-Gal-(1->4)-D-Glc <=> CMP + H+ + alpha-Neu5Ac-(2->3)-beta-D-Gal-(1->3)-[alpha-Neu5Ac-(2->6)]-beta-D-GlcNAc-(1->3)-beta-D-Gal-(1->4)-D-Glc (rxn55616)
- CMP-N-acetylneuraminate + 3-O-[alpha-Neu5Ac-(2->3)-beta-D-Gal-(1->3)-alpha-D-GalNAc]-L-Ser-[protein] <=> CMP + H+ + 3-O-{alpha-Neu5Ac-(2->3)-beta-D-Gal-(1->3)-[alpha-Neu5Ac-(2->6)]-alpha-D-GalNAc}-L-Ser-[protein] (rxn55828)
- CMP-N-acetylneuraminate + 3-O-[alpha-Neu5Ac-(2->3)-beta-D-Gal-(1->3)-alpha-D-GalNAc]-L-Thr-[protein] <=> CMP + H+ + 3-O-{alpha-Neu5Ac-(2->3)-beta-D-Gal-(1->3)-[alpha-Neu5Ac-(2->6)]-alpha-D-GalNAc}-L-Thr-[protein] (rxn55829)
- CMP-N-acetylneuraminate + N-acetyl-alpha-neuraminosyl-(2->3)-beta-D-galactosyl-(1->3)-N-acetyl-D-galactosamine <=> CMP + H+ + N-acetyl-alpha-neuraminosyl-(2->3)-beta-D-galactosyl-(1->3)-[N-acetyl-alpha-neuraminosyl-(2->6)]-N-acetyl-D-galactosamine (rxn55830)
- CMP-N-acetylneuraminate + Galactosylgloboside <=> CMP + H+ + globoside MSGG (rxn55849)
- CMP-N-acetylneuraminate + a neolactoside nLc4Cer <=> CMP + H+ + a neolactoside IV(3)-alpha-NeuAc-nLc4Cer (rxn55861)
- CMP-N-acetylneuraminate + beta-D-Glc-(1->3)-alpha-D-GalNAc-PP-Und <=> CMP + H+ + alpha-Neu5Ac-(2->3)-beta-D-Glc-(1->3)-alpha-D-GalNAc-PP-Und (rxn58015)
- CMP-N-acetylneuraminate + a [protein with EGF-like domain]-3-O-[beta-D-galactosyl-(1->4)-N-acteyl-beta-D-glucosaminyl-(1->3)-alpha-L-fucosyl]-(L-serine/L-threonine) <=> CMP + H+ + a [protein with EGF-like domain]-3-O-[N-acetyl-alpha-neuraminyl-(2->6)-beta-D-galactosyl-(1->4)-N-acteyl-beta-D-glucosaminyl-(1->3)-alpha-L-fucosyl]-(L-serine/L-threonine) (rxn58148)
- CMP-N-acetylneuraminate + aNeuAc-23-bGal-13-bGlcNAC-R <=> CMP + H+ + an N-acetyl-alpha-neuraminyl-(2->3)-beta-D-galactosyl-(1->3)-[N-acetyl-alpha-neuraminyl-(2->6)]-N-acetyl-beta-D-glucosaminyl-R (rxn58664)
- CMP-N-acetylneuraminate + beta-D-Glc-(1->3)-alpha-D-GlcNAc-diphospho-ditrans,octacis-undecaprenol <=> CMP + H+ + alpha-Neu5Ac-(2->3)-beta-D-Glc-(1->3)-alpha-D-GlcNAc-PP-Und (rxn58901)
- CMP-N-acetylneuraminate + beta-D-Gal-(1->3)-alpha-D-GalNAc-diphospho-ditrans,octacis-undecaprenol <=> CMP + H+ + alpha-Neu5Ac-(2->3)-beta-D-Gal-(1->3)-alpha-D-GalNAc-PP-Und (rxn59792)
- CMP-N-acetylneuraminate + alpha-L-FucNAm-(1->3)-alpha-D-GlcNAc-PP-undecaprenol <=> CMP + H+ + alpha-Neu5Ac-(2->3)-alpha-L-FucNAm-(1->3)-alpha-D-GlcNAc-PP-undecaprenol (rxn60090)
- CMP-N-acetylneuraminate + beta-D-Gal-(1->6)-beta-D-Glcl-(1->3)-beta-D-Gal-(1->3)-alpha-D-GalNAc-PP-Und <=> CMP + H+ + alpha-Neu5Ac-(2->6)-beta-D-Gal-(1->6)-beta-D-Glcl-(1->3)-beta-D-Gal-(1->3)-alpha-D-GalNAc-PP-Und (rxn60177)
- CMP-N-acetylneuraminate + a [protein with EGF-like domain]-3-O-[beta-D-galactosyl-(1->4)-N-acteyl-beta-D-glucosaminyl-(1->3)-alpha-L-fucosyl]-(L-serine/L-threonine) <=> CMP + H+ + a [protein with EGF-like domain]-3-O-[N-acetyl-alpha-neuraminyl-(2->3)-beta-D-galactosyl-(1->4)-N-acteyl-beta-D-glucosaminyl-(1->3)-alpha-L-fucosyl]-(L-serine/L-threonine) (rxn60529)